Brain development enabled by cyp19a1b Drer
Organism: Danio rerio
Type: Gene Ontology causal activity model

Activities:
1. activity of cyp19a1b [PMID 40853063]
   is causally upstream of or within brain development [PMID 40853063]

2. activity of cyp19a1b [PMID 40853063]
   is causally upstream of or within aggressive behavior [PMID 40853063]

3. activity of cyp19a1b [PMID 40853063]
   is causally upstream of or within social behavior [PMID 40853063]

4. activity of cyp19a1b [PMID 40853063]
   is causally upstream of or within memory [PMID 40853063]

5. activity of cyp19a1b [PMID 40853063]
   is causally upstream of or within behavioral fear response [PMID 40853063]

Gene products: cyp19a1b